Melatonin receptor type 1A (gene MTNR1A, UniProt O02769, BMDBP01828)

Organism: Bos taurus
Type: enzyme
General function: Involved in melatonin receptor activity
Specific function: High affinity receptor for melatonin. Likely to mediate the reproductive and circadian actions of melatonin. The activity of this receptor is mediated by pertussis toxin sensitive G proteins that inhibit adenylate cyclase activity.

Associated metabolites
Adenosine monophosphate; Melatonin